STRAP (Homo sapiens): relations recorded in Comparative Toxicogenomics Database
This database curates links between chemicals and genes. Its gene-to-gene pairs are inferred by rule, often only because both genes are linked to the same chemical, so the cited papers may not show a direct effect.

STRAP has its state changed by OGA.
STRAP is affected by 3,3',5,5'-tetrabromobisphenol A [PMID 31675489]; 4,4'-sulfonyldiphenol [PMID 34186270]; Arsenic Trioxide [PMID 21461292]; Bisphenol B [PMID 34186270]; FR900359 [PMID 37730182]; all-trans-retinoic acid [PMID 33167477]; aristolochic acid A [PMID 33212167]; benzatropine [PMID 34122009]; bisphenol A [PMID 21786754, 29275510, 30903817, 31601247, 37567409]; bisphenol F [PMID 34186270]; cannabidiol [PMID 31801206]; chloropicrin [PMID 26352163]; clozapine [PMID 34122009]; cyclosporin A [PMID 25562108]; doxorubicin [PMID 29803840]; enzyme inhibitor [PMID 23301498]; ivermectin [PMID 32959892]; menadione [PMID 20044591]; paracetamol [PMID 22230336]; perfluorooctanoic acid [PMID 22609092]; ribonucleotide; sodium arsenite [PMID 30528433]; trichostatin A [PMID 24935251]; vorinostat [PMID 20543569].